Text mining of the figure suggests these Homo sapiens genes: IL6ST, APP, RHD, IL13RA2, TGFB1, IFNG, IL13, IL4, ADM, STAT3

Caption: The IL-6ST (A) and IL-13RA2 (B) pathways induced in BeWo cells by C. burnetii stimulation were identified using Pathway Studio© software. Up-regulated genes appeared in red and down-regulated genes in blue. Arrowheads represent the differences with TNF stimulation.
Paper: Coxiella burnetii, the Agent of Q Fever, Replicates within Trophoblasts and Induces a Unique Transcriptional Response. Amira Ben Amara, et al. PLoS One. 2010;5(12):e15315. PMC3001886, Figure 5
Pathway figure: Coxiella burnetii, the Agent of Q Fever, Replicates within Trophoblasts and Induces a Unique Transcriptional Response
